Organism: Homo sapiens

Subunits:
Sorting nexin-1 (SNX1, UniProt Q13596). Involved in several stages of intracellular trafficking. Interacts with membranes containing phosphatidylinositol 3-phosphate (PtdIns(3P)) or phosphatidylinositol 3,5-bisphosphate (PtdIns(3,5)P2) (PubMed:12198132). Acts in part as component of the retromer membrane-deforming SNX-BAR subcomplex. The SNX-BAR retromer mediates retrograde transport of cargo proteins from endosomes to the trans-Golgi network (TGN) and is involved in endosome-to-plasma membrane transport for cargo protein recycling. The SNX-BAR subcomplex functions to deform the donor membrane into a tubular profile called endosome-to-TGN transport carrier (ETC) (Probable). Can sense membrane curvature and has in vitro vesicle-to-membrane remodeling activity (PubMed:19816406, PubMed:23085988). Involved in retrograde endosome-to-TGN transport of lysosomal enzyme receptors (IGF2R, M6PR and SORT1) and Shiginella dysenteria toxin stxB. Plays a role in targeting ligand-activated EGFR to the lysosomes for degradation after endocytosis from the cell surface and release from the Golgi (PubMed:12198132, PubMed:15498486, PubMed:17550970, PubMed:17101778, PubMed:18088323, PubMed:21040701). Involvement in retromer-independent endocytic trafficking of P2RY1 and lysosomal degradation of protease-activated receptor-1/F2R (PubMed:16407403, PubMed:20070609). Promotes KALRN- and RHOG-dependent but retromer-independent membrane remodeling such as lamellipodium formation; the function is dependent on GEF activity of KALRN (PubMed:20604901). Required for endocytosis of DRD5 upon agonist stimulation but not for basal receptor trafficking (PubMed:23152498).
Sorting nexin-2 (SNX2, UniProt O60749). Involved in several stages of intracellular trafficking. Interacts with membranes containing phosphatidylinositol 3-phosphate (PtdIns(3P)) or phosphatidylinositol 3,5-bisphosphate (PtdIns(3,5)P2) (PubMed:16179610). Acts in part as component of the retromer membrane-deforming SNX-BAR subcomplex (PubMed:17101778). The SNX-BAR retromer mediates retrograde transport of cargo proteins from endosomes to the trans-Golgi network (TGN) and is involved in endosome-to-plasma membrane transport for cargo protein recycling. The SNX-BAR subcomplex functions to deform the donor membrane into a tubular profile called endosome-to-TGN transport carrier (ETC) (Probable). Can sense membrane curvature and has in vitro vesicle-to-membrane remodeling activity (PubMed:23085988). Required for retrograde endosome-to-TGN transport of TGN38 (PubMed:20138391). Promotes KALRN- and RHOG-dependent but retromer-independent membrane remodeling such as lamellipodium formation; the function is dependent on GEF activity of KALRN (PubMed:20604901).
Vacuolar protein sorting-associated protein 26B (VPS26B, UniProt Q4G0F5). Acts as component of the retromer cargo-selective complex (CSC). The CSC is believed to be the core functional component of retromer or respective retromer complex variants acting to prevent missorting of selected transmembrane cargo proteins into the lysosomal degradation pathway. The recruitment of the CSC to the endosomal membrane involves RAB7A and SNX3. The SNX-BAR retromer mediates retrograde transport of cargo proteins from endosomes to the trans-Golgi network (TGN) and is involved in endosome-to-plasma membrane transport for cargo protein recycling. The SNX3-retromer mediates the retrograde transport of WLS distinct from the SNX-BAR retromer pathway. The SNX27-retromer is believed to be involved in endosome-to-plasma membrane trafficking and recycling of a broad spectrum of cargo proteins. The CSC seems to act as recruitment hub for other proteins, such as the WASH complex and TBC1D5. May be involved in retrograde transport of SORT1 but not of IGF2R. Acts redundantly with VSP26A in SNX-27 mediated endocytic recycling of SLC2A1/GLUT1 (By similarity).
Vacuolar protein sorting-associated protein 29 (VPS29, UniProt Q9UBQ0). Essential component of the retromer complex, a complex required to retrieve lysosomal enzyme receptors (IGF2R and M6PR) from endosomes to the trans-Golgi network. Also required to regulate transcytosis of the polymeric immunoglobulin receptor (pIgR-pIgA). Has low protein phosphatase activity towards a serine-phosphorylated peptide derived from IGF2R (in vitro).
Vacuolar protein sorting-associated protein 35 (VPS35, UniProt Q96QK1). Acts as component of the retromer cargo-selective complex (CSC). The CSC is believed to be the core functional component of retromer or respective retromer complex variants acting to prevent missorting of selected transmembrane cargo proteins into the lysosomal degradation pathway. The recruitment of the CSC to the endosomal membrane involves RAB7A and SNX3. The CSC seems to associate with the cytoplasmic domain of cargo proteins predominantly via VPS35; however, these interactions seem to be of low affinity and retromer SNX proteins may also contribute to cargo selectivity thus questioning the classical function of the CSC. The SNX-BAR retromer mediates retrograde transport of cargo proteins from endosomes to the trans-Golgi network (TGN) and is involved in endosome-to-plasma membrane transport for cargo protein recycling. The SNX3-retromer mediates the retrograde endosome-to-TGN transport of WLS distinct from the SNX-BAR retromer pathway. The SNX27-retromer is believed to be involved in endosome-to-plasma membrane trafficking and recycling of a broad spectrum of cargo proteins. The CSC seems to act as recruitment hub for other proteins, such as the WASH complex and TBC1D5 (Probable). Required for retrograde transport of lysosomal enzyme receptor IGF2R and SLC11A2. Required to regulate transcytosis of the polymeric immunoglobulin receptor (pIgR-pIgA) (PubMed:15078903, PubMed:15247922, PubMed:20164305). Required for endosomal localization of FAM21C (PubMed:22070227). Mediates the association of the CSC with the WASH complex via FAM21 (PubMed:22070227, PubMed:24980502, PubMed:24819384). Required for the endosomal localization of TBC1D5 (PubMed:20923837).

Enzyme or complex: Retromer complex (SNX1, SNX2, VPS35, VPS29, VPS26B)